A compound

Properties
Formula: C15H21N3O
Exact mass: 259.1685
Mol weight: 259.35

This compound is Primaquine.
KEGG compound C07627

Comment
Same as: D08420

Cross-references
CAS: 90-34-6
PubChem: 9829
ChEBI: 8405
J-GLOBAL: J4.316H
